Reaction: acetyl-CoA:alpha-D-galactosamine-1-phosphate N-acetyltransferase
KEGG reaction R12242

Equation:
Acetyl-CoA + alpha-D-Galactosamine 1-phosphate <=> CoA + N-Acetyl-alpha-D-galactosamine 1-phosphate

Compounds:
  CoA (C00010, C21H36N7O16P3S)
  Acetyl-CoA (C00024, C23H38N7O17P3S)
  N-Acetyl-alpha-D-galactosamine 1-phosphate (C18060, C8H16NO9P)
  alpha-D-Galactosamine 1-phosphate (C22029, C6H14NO8P)

Substrate-product pairs:
  CoA / Acetyl-CoA (RC00004)
  N-Acetyl-alpha-D-galactosamine 1-phosphate / alpha-D-Galactosamine 1-phosphate (RC00166)

Pathways:
  Amino sugar and nucleotide sugar metabolism (map00520)
  Metabolic pathways (map01100)
  Biosynthesis of nucleotide sugars (map01250)

Modules:
  UDP-GalNAc biosynthesis, Fru-6P => UDP-GalNAc (M01002)

Enzymes:
  galactosamine-1-phosphate N-acetyltransferase (EC 2.3.1.276)

Orthologs:
  UDP-N-acetylglucosamine diphosphorylase / glucose-1-phosphate thymidylyltransferase / UDP-N-acetylgalactosamine diphosphorylase / glucosamine-1-phosphate N-acetyltransferase / galactosamine-1-phosphate N-acetyltransferase (K23144)
